Pathway figure: MicroRNA Regulation of T Helper Cell Differentiation and Plasticity
Paper: MicroRNA Regulation of T Helper Cell Differentiation and Plasticity. Dirk Baumjohann, et al. Nat Rev Immunol. ;13(9):666-678. PMC3980848, F3
Possible Homo sapiens genes, matched automatically to the figure's text: SOCS1, FOXP3, STAT1, BCL6, NCOR2, DROSHA

Caption: a | Treg-specific miRNA expression is required to restrain effector T cell responses. In the absence of miRNA expression in TReg cells, for example due to deletion of essential components of the miRNA biogenesis pathway, such as DICER or DROSHA, TReg cells fail to maintain tolerance, which might result in autoimmunity. b | Examples of miRNA pathways that contribute to the regulation of TReg cell function and plasticity. TEFF, effector T cell; TReg, regulatory T cell.
